Type: protein
Organism: Homo sapiens

Curated causal relations that act on it:
- SRC (Proto-oncogene tyrosine-protein kinase Src) up-regulates the activity of [this protein] by phosphorylation.
  Evidence (PMID 21525037; Homo sapiens): [this protein] was tyrosine-phosphorylated by Src and bound to Src to positively regulate its activity. Using an inducible system for Src activation, we found that Src induced podosome formation depends upon the Src SH3 domain, and identified [this protein] as a Src SH3 binding protein.

Regulated entity: ARHGEF5
Identifier: Q12774
Protein name: Rho guanine nucleotide exchange factor 5